Curated chemical-gene interactions, Comparative Toxicogenomics Database
Organism: Gallus gallus

The compound binds to protein:
- ESR1 (PMID 11162928)

The compound results in increased activity of protein:
- ESR1 (PMID 18801367)

The compound results in increased expression of mRNA:
- VTG2 (PMID 14551996)

Interactions in context:
- the compound inhibits the reaction [[6-fluorotestosterone co-treated with Norgestrel] binds to and results in increased activity of AR protein] (PMID 33049310)
- [DDT co-treated with the compound co-treated with Mitotane co-treated with Dichlorodiphenyldichloroethane co-treated with Dichlorodiphenyl Dichloroethylene] results in decreased expression of AVBD1 mRNA (PMID 30307967)
- [DDT co-treated with the compound co-treated with Mitotane co-treated with Dichlorodiphenyldichloroethane co-treated with Dichlorodiphenyl Dichloroethylene] results in decreased expression of AVBD6 mRNA (PMID 30307967)
- [DDT co-treated with the compound co-treated with Mitotane co-treated with Dichlorodiphenyldichloroethane co-treated with Dichlorodiphenyl Dichloroethylene] results in decreased expression of AVBD7 mRNA (PMID 30307967)
- [DDT co-treated with the compound co-treated with Mitotane co-treated with Dichlorodiphenyldichloroethane co-treated with Dichlorodiphenyl Dichloroethylene] results in increased expression of CYP17A1 mRNA (PMID 30307967)
- [DDT co-treated with the compound co-treated with Mitotane co-treated with Dichlorodiphenyldichloroethane co-treated with Dichlorodiphenyl Dichloroethylene] results in decreased expression of DEFB4A mRNA (PMID 30307967)
- [DDT co-treated with the compound co-treated with Mitotane co-treated with Dichlorodiphenyldichloroethane co-treated with Dichlorodiphenyl Dichloroethylene] results in increased expression of ELOVL2 mRNA (PMID 30307967)
- the compound binds to and results in increased activity of ESR1 protein (PMID 33049310)
- [DDT co-treated with the compound co-treated with Mitotane co-treated with Dichlorodiphenyldichloroethane co-treated with Dichlorodiphenyl Dichloroethylene] results in increased expression of SQLE mRNA (PMID 30307967)
- the compound inhibits the reaction [moxestrol results in increased expression of VTG2 mRNA] (PMID 14551996)

Compound: o,p'-DDT (MeSH C016340)
